Activation of the EGFR pathway and the consequent engagement of the Ras/Raf/MAPK and PI3K/Akt pathways
Personalizing Colon Cancer Therapeutics: Targeting Old and New Mechanisms of Action. Christina Leah B. Kline, et al. Pharmaceuticals (Basel). 2013 Aug;6(8):988-1038. PMC3817731, F3

Possible Homo sapiens genes, matched automatically to the figure's text: EGF, EGFR, GRB2
